Pathway: 2-deoxy-D-ribose 1-phosphate degradation
Organism: Bacillus cereus (strain G9842)

Class: Carbohydrate degradation

Sub-pathway: D-glyceraldehyde 3-phosphate and acetaldehyde from 2-deoxy-alpha-D-ribose 1-phosphate
Step 1 of 2: Phosphopentomutase, gene deoB (BCG9842_B1040), UniProt B7IWK1, EC 5.4.2.7
  2-deoxy-alpha-D-ribose 1-phosphate = 2-deoxy-D-ribose 5-phosphate [RHEA:27658]
  alpha-D-ribose 1-phosphate = D-ribose 5-phosphate [RHEA:18793]
  Cofactors: Mn(2+)
  Location: Cytoplasm
  Function: Isomerase that catalyzes the conversion of deoxy-ribose 1-phosphate (dRib-1-P) and ribose 1-phosphate (Rib-1-P) to deoxy-ribose 5-phosphate (dRib-5-P) and ribose 5-phosphate (Rib-5-P), respectively.
  Evidence for the pathway: by sequence model
Step 2 of 2: Deoxyribose-phosphate aldolase, gene deoC (BCG9842_B3451), UniProt B7IS80, EC 4.1.2.4
  2-deoxy-D-ribose 5-phosphate = D-glyceraldehyde 3-phosphate + acetaldehyde [RHEA:12821]
  Location: Cytoplasm
  Function: Catalyzes a reversible aldol reaction between acetaldehyde and D-glyceraldehyde 3-phosphate to generate 2-deoxy-D-ribose 5-phosphate.
  Evidence for the pathway: by sequence model
